Vitamin B6 metabolism in Geobacillus icigianus
Subsystem of Kulyashov2020 - Genome-Scale Metabolic Model for Geobacillus icigianus (BioModels BIOMD0000001091), a genome-scale metabolic model of Geobacillus icigianus. It holds 10 reactions and 10 genes.
The model assigns no subsystems; reactions are grouped by the KEGG pathway of their KEGG reaction, so a group may be only a fragment of its pathway.

1. D-erythrose 4-phosphate:NAD+ oxidoreductase (E4PD), EC 1.2.1.72
   D-Erythrose4-phosphate + H2O + NAD -> 4-Phosphoerythronate + 2 H+ + NADH  (cytosol)
   Genes: EP10_12960
   Rhea 12057, 12059; KEGG R01825; MetaNetX MNXR97842

2. pyridoxal:oxygen 4-oxidoreductase (R01709), EC 1.2.3.1, 1.2.3.8
   H2O + O2 + Pyridoxal <-> 4-Pyridoxate + H2O2 + H+  (cytosol)
   Genes: KFX35663.1
   Rhea 23727, 23725; KEGG R01709; MetaNetX MNXR107137

3. ATP:pyridoxal 5'-phosphotransferase (U83), EC 2.7.1.35
   ATP + Pyridoxal <-> ADP + H+ + Pyridoxal phosphate  (cytosol)
   Genes: KFX33419.1 or EP10_04670
   Rhea 10225, 10227; KEGG R00174; MetaNetX MNXR103361

4. O-Phospho-4-hydroxy-L-threonine phospho-lyase (adding water) (THR4_2), EC 4.2.3.1
   H2O + 4-(Phosphonooxy)-threonine -> 4-Hydroxy-L-threonine + Phosphate  (cytosol)
   Genes: KFX35412.1 and EP10_04675
   Rhea 30662; KEGG R05086; MetaNetX MNXR95024

5. ATP:pyridoxine 5'-phosphotransferase (PYDXNK), EC 2.7.1.-, 2.7.1.35
   ATP + Pyridoxol <-> ADP + H+ + Pyridoxine phosphate  (cytosol)
   Genes: KFX33419.1 or EP10_04670
   Rhea 25111, 25109; KEGG R01909; MetaNetX MNXR103362

6. Pyridoxine 5-phosphate:oxygen oxidoreductase (PDX3_2), EC 1.4.3.5
   O2 + Pyridoxine phosphate -> H2O2 + Pyridoxal phosphate  (cytosol)
   Genes: EP10_13935
   Rhea 15150, 15152; KEGG R00278; MetaNetX MNXR102438

7. ATP:pyridoxal 5'-phosphotransferase (U82), EC 2.7.1.35
   ATP + PM <-> ADP + H+ + Pyridoxamine phosphate  (cytosol)
   Genes: KFX33419.1 or EP10_04670
   Rhea 25107, 25105; KEGG R02493; MetaNetX MNXR103357

8. Pyridoxamine-5'-phosphate:oxygen oxidoreductase (deaminating) (PDX3_1), EC 1.4.3.5
   H2O + O2 + Pyridoxamine phosphate -> H2O2 + NH3 + Pyridoxal phosphate  (cytosol)
   Genes: EP10_13935
   Rhea 15818, 15820; KEGG R00277; MetaNetX MNXR103355

9. Pyridoxal 5-phosphate synthase (R07456)
   Glyceraldehyde3-phosphate + L-Glutamine + D-Ribulose5-phosphate -> L-Glutamate + 3 H2O + H+ + Phosphate + Pyridoxal phosphate  (cytosol)
   Genes: EP10_02655 or EP10_02660
   KEGG R07456; MetaNetX MNXR103369

10. O-Phospho-4-hydroxy-L-threonine:2-oxoglutarate aminotransferase (SER1_2), EC 2.6.1.52
   2-Oxoglutarate + 4-(Phosphonooxy)-threonine <-> L-Glutamate + 2-Oxo-3-hydroxy-4-phosphobutanoate  (cytosol)
   Genes: EP10_09145
   Rhea 16576; KEGG R05085; MetaNetX MNXR102169